# Enolase-phosphatase E1 (UTR4, YEL038W, UniProt P32626); also called 2,3-diketo-5-methylthio-1-phosphopentane phosphatase, Unknown transcript 4 protein

Organism: Saccharomyces cerevisiae S288C
EC: 3.1.3.77
Location: Cytoplasm. Nucleus
General function: Involved in catalytic activity
Specific function: Bifunctional enzyme that catalyzes the enolization of 2,3-diketo-5-methylthiopentyl-1-phosphate (DK-MTP-1-P) into the intermediate 2-hydroxy-3-keto-5-methylthiopentenyl-1-phosphate (HK-MTPenyl-1-P), which is then dephosphorylated to form the acireductone 1,2-dihydroxy-3-keto-5-methylthiopentene (DHK-MTPene)

## Pathways
Methionine metabolism and salvage (PW002384); Cysteine and methionine metabolism (ec00270)

## Metabolites
5-(methylsulfanyl)-2,3-dioxopentyl phosphate; Glycerol 3-phosphate; 1,2-Dihydroxy-3-keto-5-methylthiopentene; Glycerol; Formic acid; 4-Methylthio-2-oxobutanoate; glycolic acid; Phosphoglycolic acid; hydron; water; phosphate; glycerol 1-phosphate; glycerol 2-phosphate

## Gene Ontology
Function: acireductone synthase activity; catalytic activity; binding; ion binding; cation binding; metal ion binding; hydrolase activity; hydrolase activity, acting on ester bonds; phosphoric ester hydrolase activity; phosphatase activity; phosphoglycolate phosphatase activity
Process: cellular amino acid biosynthetic process; amino acid salvage; metabolic process; L-methionine salvage from methylthioadenosine; cellular metabolic process; cellular amino acid and derivative metabolic process; cellular amino acid metabolic process

## References
PMID 9169868, PMID 14562095, PMID 14562106, PMID 8411151, PMID 12748633